Ortholog: syntabulin
KEGG ortholog K28599
Symbol: SYBU

Genes in model organisms
Homo sapiens (human): SYBU
Rattus norvegicus (rat): Sybu
